Aloxe3, arachidonate lipoxygenase 3 (Rattus norvegicus)
=======================================================

Lipid-related gene in the LIPID MAPS Proteome Database (LMP013010). Gene ID 287424. UniProt D3ZKX9.

Synonyms: eLOX-3; e-LOX-3;
Alternate names: hydroperoxide isomerase ALOXE3; epidermal LOX-3; epidermis-type lipoxygenase 3; hydroperoxy icosatetraenoate dehydratase;
Map Location: 10q24
EC Number: 5.4.4.7
Catalytic Activity: A hydroperoxy icosatetraenoate = a hydroxy epoxy icosatrienoate.
Catalytic Activity: A hydroperoxy icosatetraenoate = an oxoicosatetraenoate + H(2)O.
Cofactor: Name=Fe cation; Xref=ChEBI:CHEBI:24875; Evidence= ; Note=Binds 1 Fe cation per subunit. {ECO:0000255 PROSITE- ProRule:PRU00726};
Function: Non-heme iron-containing lipoxygenase which is atypical in that it displays a prominent hydroperoxide isomerase activity and a reduced dioxygenase activity compared to other lipoxygenases. The hydroperoxide isomerase activity catalyzes the isomerization of hydroperoxides, derived from arachidonic and linoleic acid by ALOX12B, into hepoxilin-type epoxyalcohols. The dioxygenase activity requires a step of activation of the enzyme by molecular oxygen. In presence of oxygen, oxygenates polyunsaturated fatty acids, including arachidonic acid, to produce fatty acid hydroperoxides. In the skin, acts downstream of ALOX12B on the linoleate moiety of esterified omega-hydroxyacyl- sphingosine (EOS) ceramides to produce an epoxy-ketone derivative, a crucial step in the conjugation of omega-hydroxyceramide to membrane proteins. Therefore plays a crucial role in the synthesis of corneocytes lipid envelope and the establishment of the skin barrier to water loss. In parallel, it may have a signaling function in barrier formation through the production of hepoxilins metabolites. Plays also a role in adipocyte differentiation through hepoxilin A3 and hepoxilin B3 production which in turn activates PPARG. Through the production of hepoxilins in the spinal cord, it may regulate inflammatory tactile allodynia
Pathway: Lipid metabolism; hydroperoxy eicosatetraenoic acid biosynthesis.
Pathway: Lipid metabolism; sphingolipid metabolism.
Similarity: Belongs to the lipoxygenase family
Similarity: Contains 1 lipoxygenase domain. {ECO:0000255 PROSITE- ProRule:PRU00726}.
Similarity: Contains 1 PLAT domain. {ECO:0000255 PROSITE- ProRule:PRU00152}.
Subcellular Location: Cytoplasm {ECO:0000255 PROSITE- ProRule:PRU00726}.
GO function: hepoxilin A3 synthase activity (ISS); iron ion binding (IEA); lyase activity (IEA); oxidoreductase activity, acting on single donors with incorporation of molecular oxygen, incorporation of two atoms of oxygen (ISS)
GO process: arachidonic acid metabolic process (IDA); ceramide biosynthetic process (ISS); establishment of skin barrier (ISS); fat cell differentiation (ISS); hepoxilin biosynthetic process (IDA); linoleic acid metabolic process (ISS); lipoxygenase pathway (ISS); peroxisome proliferator activated receptor signaling pathway (ISS); sensory perception of pain (IMP); sphingolipid metabolic process (ISS)
GO component: cytoplasm (IEA)
Domains: Lipase/lipooxygenase, PLAT/LH2; Lipoxygenase; Lipoxygenase, C-terminal; Lipoxygenase, conserved site; Lipoxygenase, iron binding site; Lipoxygenase, mammalian; PLAT/LH2 domain